Pathway figure: Retrosynthetic analysis for lipid II
Paper: PMC2597805
